A KEGG ortholog group

[Reactions catalysed]
Squalene <=> Dammara-20,24-diene (R09712)

[Pathways]
Sesquiterpenoid and triterpenoid biosynthesis (map00909)

[Functional classification]
Enzymes > 5. Isomerases > 5.4  Intramolecular transferases > 5.4.99  Transferring other groups > 5.4.99.37  this ortholog

Name of this ortholog: dammaradiene synthase
KEGG ortholog K15810
Symbol: DCD
EC: 5.4.99.37

[References]
Shinozaki J et al. Dammaradiene synthase, a squalene cyclase, from Dryopteris crassirhizoma Nakai. Phytochemistry 69:2559-64 (2008) doi:10.1016/j.phytochem.2008.07.017
